MSN
Organism: Homo sapiens
Protein name: Moesin

Ligands in cell-cell communication lists:
VCAM1 (Vascular cell adhesion protein 1): listed by CellTalkDB, Cellinker (via LIANA), LRdb, NicheNet v2; PMID 12082081
ICAM1 (Intercellular adhesion molecule 1): listed by Cellinker (via LIANA), NicheNet v2